2-Methyl-6-solanyl-1,4-benzoquinol + S-Adenosyl-L-methionine <=> Plastoquinone-9 + S-Adenosyl-L-homocysteine
KEGG reaction R08783

Equation
2-Methyl-6-solanyl-1,4-benzoquinol + S-Adenosyl-L-methionine <=> Plastoquinone-9 + S-Adenosyl-L-homocysteine

Pathways
* Ubiquinone and other terpenoid-quinone biosynthesis

Enzymes
* (EC 2.1.1.-)

Orthologs
* MPBQ/MSBQ methyltransferase (VTE3, APG1, K12502): Arabidopsis APG1
